A drug

[Properties]
- Formula: H2O
- Exact mass: 17.0187
- Mol weight: 18.02

[Efficacy]
- Diagnostic aid (vascular disorders), Radioactive agent

Name of this drug: Water O 15 (USAN)
KEGG drug D06322

[Cross-references]
- CAS: 24286-21-3
- PubChem: 47207979
- LigandBox: D06322
